MNXR185178: reaction in the MetaNetX namespace

Reaction: nicotine-Delta1'5'-iminium ion + Flavin + 2 H2O = (S)-nicotine + Reduced flavin + O2
Not balanced or not checked.
Compounds:
- nicotine-Delta1'5'-iminium ion (MNXM12465; metacycM:CPD-3186), C10H13N2, charge 1, SMILES C[N+]1=CCC[C@H]1C1=CN=CC=C1
- Flavin (MNXM729101; seedM:cpd11630), C12H9N4O2*, charge 0, SMILES [*]N1C2=CC(C)=C(C)C=C2N=C2C(=O)NC(=O)N=C21
- H2O (WATER; mnx:WATER), H2O, charge 0, SMILES [H]O[H]
- (S)-nicotine (MNXM727560; chebi:59806), C10H15N2, charge 1, SMILES C[NH+]1CCC[C@H]1C1=CN=CC=C1
- Reduced flavin (MNXM728242; seedM:cpd21035), C12H11N4O2*, charge 0, SMILES [*]N1C2=CC(C)=C(C)C=C2NC2C(=O)NC(=O)N=C21
- O2 (MNXM735438; chebi:15379), O2, charge 0, SMILES O=O

The same reaction in each source database:
- ModelSEED rxn43479: O2 + Nicotine + Reduced flavin = 2 H2O + H+ + Flavin + (S)-1-(methylene-11C)-2-(3-pyridinyl)pyrrolidinium
